PEF1 (SGD:S000003290)
GO-CAM causal activity model. Organism: Saccharomyces cerevisiae S288C.

Annotated activities:
- PEF1 has calcium ion binding [direct assay: PMID 17640275]
- PEF1 acts in axial cellular bud site selection [mutant phenotype: PMID 17640275]
- PEF1 acts in COPII vesicle coat assembly [physical interaction: PMID 22792405]
- PEF1 acts in bipolar cellular bud site selection [mutant phenotype: PMID 17640275]
- PEF1 has zinc ion binding [direct assay: PMID 17640275]
Other statements:
- PEF1 (located in cellular bud neck) [direct assay: PMID 17640275]
- PEF1 (located in cytoplasm) [high throughput direct assay: PMID 14562095]
- PEF1 (located in cytosol) [direct assay: PMID 22792405]
- PEF1 (located in nucleus) [high throughput direct assay: PMID 26928762]
- PEF1 (located in site of polarized growth) [direct assay: PMID 17640275]